RAB9A (RAB9A, member RAS oncogene family)
Signalling relations curated in SPIKE. Organism: Homo sapiens.

Member of: Rab GTPases (family)
Interacts with: PLIN3 (IP) [PMID 16189514]; RHOBTB3 (Y2H) [PMID 19490898]; GDI2 (IP) [PMID 16189514]